EC 3.4.22.34: Legumain (BRENDA) (part 8 of 8)
Reaction: hydrolysis of proteins and small molecule substrates at -Asn-/-Xaa- bonds

Protein in Saccharum officinarum: VPE-1 (Q0ZHB0) (encoded by VPE-1 gene; sugarcane, transgenic plants regenerated from callus culture) [Jackson 2007]
Substrates and products in Saccharum officinarum: bioinformatic approach, studies on vacuolar targeting by determination of minimal vacuole targeting motifs, GFP reporter analysis and subcellular staining indicated [Jackson 2007]; bioinformatic approach, studies on vacuolar targeting, determination of minimal vacuole targeting motifs, GFP reporter analysis and subcellular staining indicated [Jackson 2007]
Specific activity in Saccharum officinarum: cleavage sites for N- and C-terminus indicated, predicted motif for vacuolar proteins analyzed, targeting ability sucessfully tested in Saccharum officinarum and in other plant species by transient expression analysis after biolistic bombardment using the construct pCvsEndoexp1 [Jackson 2007]
Localisation in Saccharum officinarum: vacuole (vacuoles within the sugarcane storage parenchyma tissue, bioinformatical studies on vacuolar targeting, GFP-constructs sucessfully targeted to lytic vacuolar compartments of Saccharum officinarum) [Jackson 2007]
Source tissue in Saccharum officinarum: callus (for generation of transformed plants, GFP reporter analysis indicated) [Jackson 2007]; whole plant (control plants and transformed plants, GFP reporter analysis indicated) [Jackson 2007]
Post-translational modification in Saccharum officinarum: proteolytic modification (C-terminus, in endogenous and in recombinant protein) [Jackson 2007]
Cloning in Saccharum officinarum: in Escherichia coli, construct pCvsEndoexp1 transformed into callus derived from Q117 meristematic tissue, transgenic plants regenerated [Jackson 2007]
Purification in Saccharum officinarum: recombinant His-tagged enzyme from Escherichia coli, SDS-PAGE [Jackson 2007]
Application in Saccharum officinarum: biotechnology (studies on vacuolar targeting, targeting motif of legumain as a potential tool for plant engineering analyzed) [Jackson 2007]
Names used in Saccharum officinarum: Asparaginyl endopeptidase [Jackson 2007]

Protein in Nicotiana benthamiana: no endogenous cyclotides, transiently transformed with the cyclotide kalata B1 [Saska 2007]
Natural substrates and products in Nicotiana benthamiana: role in backbone cyclization of proteins determined, catalyis of peptide bond cleavage and of ligation of plant-specific cyclotides in a single processing event [Saska 2007]
Substrates and products in Nicotiana benthamiana: benzyloxycarbonyl-Ala-Ala-Asn-4-methylcoumarin-7-amide + H2O -> benzyloxycarbonyl-Ala-Ala-Asn + 7-amino-4-methylcoumarin (role of legumain in backbone cyclization of proteins determined, catalysis of protein backbone cyclization by coupling asparaginyl bond hydrolysis at the C terminus of the cyclotide domain with peptide bond ligation) [Saska 2007]
Inhibitors (-) in Nicotiana benthamiana: acetyl-Glu-Ser-Glu-Asn-aldehyde (hydrolysis of the the Asn-containing substrate inhibited in a concentration-dependent manner) [Saska 2007]; Acetyl-Tyr-Val-Ala-Asp-aldehyde (hydrolysis of the the Asn-containing substrate inhibited in a concentration-dependent manner, reduced amounts of cyclic cyclotide produced in transiently transformed tobacco leaves determined) [Saska 2007]; pepstatin A (no effect on ability to cleave the Asn-containing substrate) [Saska 2007]; phenylmethylsulfonyl fluoride (no effect on ability to cleave the Asn-containing substrate) [Saska 2007]; trans-epoxysuccinyl-L-leucylamido(4-guanidino)butane (i.e. E-64, no effect on ability to cleave the Asn-containing substrate) [Saska 2007]
Specific activity in Nicotiana benthamiana: involvement of legumain in backbone cyclization of plant-produced cyclotides determined, transient expression of precursor of the cyclotide kalata B1 in tobacco leads to production of the circular cyclotide, in vivo asparaginyl bond hydrolysis shown to be necessary for cyclization, reduced amounts of cyclic cyclotide shown by suppression of legumain either by decreasing gene expression or by a specific inhibitor, detection and quantification of cyclotide proteins by MALDI-TOF [Saska 2007]
Source tissue in Nicotiana benthamiana: leaf (leaf extracts, assay for asparaginyl bond hydrolysis in, analysis of backbone cyclization of endogenous cyclotides in) [Saska 2007]
Names used in Nicotiana benthamiana: AEP [Saska 2007]; asparagine endopeptidase [Saska 2007]

Protein in Oldenlandia affinis: endogenous cyclotides as potential substrates for backbone cyclization by legumain analyzed [Saska 2007]
Natural substrates and products in Oldenlandia affinis: role in backbone cyclization of proteins determined, catalyis of peptide bond cleavage and of ligation of plant-specific cyclotides in a single processing event [Saska 2007]
Substrates and products in Oldenlandia affinis: benzyloxycarbonyl-Ala-Ala-Asn-4-methylcoumarin-7-amide + H2O -> benzyloxycarbonyl-Ala-Ala-Asn + 7-amino-4-methylcoumarin (role of legumain in backbone cyclization of proteins analyzed, catalysis of protein backbone cyclization by coupling asparaginyl bond hydrolysis at the C terminus of the cyclotide domain with peptide bond ligation) [Saska 2007]
Inhibitors (-) in Oldenlandia affinis: acetyl-Glu-Ser-Glu-Asn-aldehyde (hydrolysis of the the Asn-containing substrate inhibited in a concentration-dependent manner) [Saska 2007]; Acetyl-Tyr-Val-Ala-Asp-aldehyde (hydrolysis of the the Asn-containing substrate inhibited in a concentration-dependent manner) [Saska 2007]; pepstatin A (no effect on ability to cleave the Asn-containing substrate) [Saska 2007]; phenylmethylsulfonyl fluoride (no effect on ability to cleave the Asn-containing substrate) [Saska 2007]; trans-epoxysuccinyl-L-leucylamido(4-guanidino)butane (i.e. E-64, no effect on ability to cleave the Asn-containing substrate) [Saska 2007]
Specific activity in Oldenlandia affinis: involvement of legumain in backbone cyclization of plant-produced cyclotides analyzed, assay for asparaginyl bond hydrolysis in leaf extracts described [Saska 2007]
Source tissue in Oldenlandia affinis: leaf (leaf extracts, assay for asparaginyl bond hydrolysis in) [Saska 2007]
Names used in Oldenlandia affinis: AEP [Saska 2007]; asparagine endopeptidase [Saska 2007]

Protein in Viola tricolor: endogenous cyclotides as potential substrates for backbone cyclization by legumain analyzed [Saska 2007]
Natural substrates and products in Viola tricolor: role in backbone cyclization of proteins determined, catalyis of peptide bond cleavage and of ligation of plant-specific cyclotides in a single processing event [Saska 2007]
Substrates and products in Viola tricolor: benzyloxycarbonyl-Ala-Ala-Asn-4-methylcoumarin-7-amide + H2O -> benzyloxycarbonyl-Ala-Ala-Asn + 7-amino-4-methylcoumarin (role of legumain in backbone cyclization of proteins analyzed, catalysis of protein backbone cyclization by coupling asparaginyl bond hydrolysis at the C terminus of the cyclotide domain with peptide bond ligation) [Saska 2007]
Inhibitors (-) in Viola tricolor: acetyl-Glu-Ser-Glu-Asn-aldehyde (hydrolysis of the the Asn-containing substrate inhibited in a concentration-dependent manner) [Saska 2007]; Acetyl-Tyr-Val-Ala-Asp-aldehyde (hydrolysis of the the Asn-containing substrate inhibited in a concentration-dependent manner) [Saska 2007]; pepstatin A (no effect on ability to cleave the Asn-containing substrate) [Saska 2007]; phenylmethylsulfonyl fluoride (no effect on ability to cleave the Asn-containing substrate) [Saska 2007]; trans-epoxysuccinyl-L-leucylamido(4-guanidino)butane (i.e. E-64, no effect on abilityto cleave the Asn-containing substrate) [Saska 2007]
Specific activity in Viola tricolor: involvement of legumain in backbone cyclization of plant-produced cyclotides analyzed, assay for asparaginyl bond hydrolysis in leaf extracts described [Saska 2007]
Source tissue in Viola tricolor: leaf (leaf extracts, assay for asparaginyl bond hydrolysis in) [Saska 2007]
Names used in Viola tricolor: AEP [Saska 2007]; asparagine endopeptidase [Saska 2007]

Protein in Oryza sativa: studied in [Christoff 2014]
Expression in Oryza sativa: isoform Leg4 mRNA levels do not increase when the plants are submitted to NaCl [Christoff 2014]; up-regulated (isoform Leg1 mRNA is strongly induced in senescent leaves. Wounding is capable of inducing all the four expressed genes Leg1, 2, 3 and 4. Inthe leaf tissues there is a high increase in the expression of Leg2 and Leg4 after 24 h of the abscisic acid treatment, while for Leg1 an increase in the mRNA levels is observed in 4 h and decreases in 24 h after treatment. Isoform Leg4 mRNA levels increase with nicotinamide) [Christoff 2014]
Source tissue in Oryza sativa: leaf (in the leaf tissue the Leg1 is the highest expressed isoform, followed by Leg3) [Christoff 2014]; root (in root tissues the isoform Leg1 has the greatest mRNA levels, whereas Leg2 has the lowest ones) [Christoff 2014]; seed (isoforms Leg2 and Leg3 are highly expressed in dry seeds) [Christoff 2014]
Names used in Oryza sativa: Leg1 (isoform) [Christoff 2014]; Leg2 (isoform) [Christoff 2014]; Leg3 (isoform) [Christoff 2014]; Leg4 (isoform) [Christoff 2014]; Leg5 (isoform) [Christoff 2014]; VPE [Christoff 2014]

Protein in Branchiostoma belcheri: studied in [Teng 2010]
Substrates and products in Branchiostoma belcheri: Cbz-Ala-Ala-Asn-7-amido-4-methylcoumarin + H2O -> Cbz-Ala-Ala-Asn + 7-amino-4-methylcoumarin [Teng 2010]
Inhibitors (-) in Branchiostoma belcheri: cystatin (from egg-white) [Teng 2010]; iodoacetamide [Teng 2010]; N-ethylmaleimide [Teng 2010]
Post-translational modification in Branchiostoma belcheri: glycoprotein (putative Asn-glycosylation sites at Asn85 and Asn270) [Teng 2010]; proteolytic modification (Both recombinant legumain expressed in yeast and endogenous legumain are able to be converted into active protein of approximately 37 kDa via a C-terminal autocleavage at acid pH values) [Teng 2010]
Molecular weight in Branchiostoma belcheri: 37000 Da (active protein) [Teng 2010]
pH optimum in Branchiostoma belcheri: 5.5 [Teng 2010]
Cloning in Branchiostoma belcheri: recombinantly expressed in yeast [Teng 2010]
Names used in Branchiostoma belcheri: legumain [Teng 2010]

Protein in Vigna mungo: studied in [Hara-Nishimura 2004]
Activators (+) in Vigna mungo: DTT [Hara-Nishimura 2004]; EDTA [Hara-Nishimura 2004]
Localisation in Vigna mungo: soluble [Hara-Nishimura 2004]; vacuole [Hara-Nishimura 2004]
Post-translational modification in Vigna mungo: proteolytic modification (autoactivation by removal of the propeptide, activation after arrival in the vacuole) [Hara-Nishimura 2004]
pH optimum in Vigna mungo: 5-5.5 [Hara-Nishimura 2004]
Names used in Vigna mungo: Asparaginyl endopeptidase [Hara-Nishimura 2004]; vacuolar processing enzyme [Hara-Nishimura 2004]; VPE [Hara-Nishimura 2004]

Protein in Blastocystis sp. BW-2009a: C1K3M8 [Wu 2010]
Substrates and products in Blastocystis sp. BW-2009a: benzyloxycarbonyl-Ala-Ala-Asn-7-amido-4-methylcoumarin + H2O -> benzyloxycarbonyl-Ala-Ala-Asn + 7-amino-4-methylcoumarin [Wu 2010]
Inhibitors (-) in Blastocystis sp. BW-2009a: carbobenzyloxy-Ala-Ala-(aza-Asn)-epoxycarboxylate ethyl ester [Wu 2010]
Subunits in Blastocystis sp. BW-2009a: x * 30000, 2-D electrophoresis [Wu 2010]
Molecular weight in Blastocystis sp. BW-2009a: 30000 Da (x * 30000, 2-D electrophoresis) [Wu 2010]
pH optimum in Blastocystis sp. BW-2009a: 7.5 (biphasic pH optima with peaks at pH 4 (about 70% activity) and pH 7.5 (100% activity)) [Wu 2010]
pH range in Blastocystis sp. BW-2009a: 3.5-8 [Wu 2010]
Cloning in Blastocystis sp. BW-2009a: glutathione S-transferase-fusion protein expressed in Escherichia coli BL21(DE3) [Wu 2010]
Purification in Blastocystis sp. BW-2009a: affinity chromatography (glutathione-Sepharose) [Wu 2010]
Names used in Blastocystis sp. BW-2009a: legumain [Wu 2010]

Protein in Medicago truncatula: studied in [Pierre 2014]
Substrates and products in Medicago truncatula: Z-ESEN-7-amido-4-methylcoumarin + H2O -> Z-ESEN + 7-amino-4-methylcoumarin [Pierre 2014]
Inhibitors (-) in Medicago truncatula: iodoacetamide [Pierre 2014]
Localisation in Medicago truncatula: symbiosome [Pierre 2014]; vacuole [Pierre 2014]
Source tissue in Medicago truncatula: root nodule [Pierre 2014]
Cloning in Medicago truncatula: expressed in Escherichia coli [Pierre 2014]
Names used in Medicago truncatula: asparagyl-endopeptidase [Pierre 2014]; vacuolar processing enzyme [Pierre 2014]; VPE [Pierre 2014]

Protein in Ipomoea batatas: Q9M4R6 (gene SPAE or Y192) [Chen 2004b]
Activators (+) in Ipomoea batatas: the enzyme expression in enhanced in the dark and after ethephon treatment of leaves [Chen 2004b]
Source tissue in Ipomoea batatas: leaf (enhanced expression in senescent leaves) [Chen 2004b]; expression pattern of SPAE [Chen 2004b]
Cloning in Ipomoea batatas: gene SPAE or Y192, DNA and amino acid sequence determination and analysis, phylogenetic analysis, overexpression of His-tagged enzyme [Chen 2004b]
Purification in Ipomoea batatas: recombinnat His-tagged enzyme [Chen 2004b]
Names used in Ipomoea batatas: Asparaginyl endopeptidase [Chen 2004b]; SPAE [Chen 2004b]

Protein in Ixodes scapularis: A0A1S6XZC8 [Hartmann 2018]
Expression in Ixodes scapularis: up-regulated (IsAE1 expression was strongly upregulated by feeding when the mRNA levels in unfed and fully fed samples are compared. However, IsAE1 mRNA is also detectable at relatively high levels in unfed larvae, almost comparable with fully fed females) [Hartmann 2018]
Source tissue in Ixodes scapularis: egg [Hartmann 2018]; gut (exclusively expressed in the gut tissue. IsAE1 is the principle legumain transcript in partially engorged females, and demonstrates its strong regulation by on-host feeding in larvae, nymphs and females. IsAE1 is the most highly expressed gut-specific legumain in blood fed ticks where it predominated over all its paralogues) [Hartmann 2018]; gut (IsAE2 is the predominant gut legumain in unfed nymphs, unfed females and males) [Hartmann 2018]
Post-translational modification in Ixodes scapularis: glycoprotein (IsAE2 harbors three N-glycosylation sites) [Hartmann 2018]
Names used in Ixodes scapularis: isae1 [Hartmann 2018]; isae2 [Hartmann 2018]

Protein in Haemaphysalis longicornis Okayama: HlLgm (A4PF00) (encoded by the HlLgm gene; parthenogenetic Okayama strain) [Abdul Alim 2007]
Substrates and products in Haemaphysalis longicornis Okayama: benzyloxycarbonyl-Ala-Ala-Asn-4-methylcoumarin-7-amide + H2O -> benzyloxycarbonyl-Ala-Ala-Asn + 7-amino-4-methylcoumarin (recombinant protein) [Abdul Alim 2007]; Bovine serum albumin + H2O -> ? (degradation in a dose-dependent manner at pH 7 and 30°C during 6 h of incubation, no cleavage detected at or above 37°C, strict specificity for hydrolysis of the peptide on the carboxyl side of the asparagines shown) [Abdul Alim 2007]; Hemoglobin + H2O -> ? (strict specificity for hydrolysis of the peptide on the carboxyl side of the asparagines indicated) [Abdul Alim 2007]

References:
[Hara-Nishimura 2004] Hara-Nishimura, I. Plant legumain, asparaginyl endopeptidase (2004), Handbook of Proteolytic Enzymes (Barrett, A. J. , Rawlings, N. D. , Woessner, J. F. , eds. )Academic Press, 2, 1310-1313.
[Chen 2004b] Chen, H.J.; Hou, W.C.; Liu, J.S.; Yang, C.Y.; Huang, D.J.; Lin, Y.H. Molecular cloning and characterization of a cDNA encoding asparaginyl endopeptidase from sweet potato (Ipomoea batatas (L.) Lam) senescent leaves (2004), J. Exp. Bot., 55, 825-835.
[Jackson 2007] Jackson, M.A.; Rae, A.L.; Casu, R.E.; Grof, C.P.; Bonnett, G.D.; Maclean, D.J. A bioinformatic approach to the identification of a conserved domain in a sugarcane legumain that directs GFP to the lytic vacuole (2007), Funct. Plant Biol., 34, 633-644.
[Abdul Alim 2007] Abdul Alim, M.; Tsuji, N.; Miyoshi, T.; Khyrul Islam, M.; Huang, X.; Motobu, M.; Fujisaki, K. Characterization of asparaginyl endopeptidase, legumain induced by blood feeding in the ixodid tick Haemaphysalis longicornis (2007), Insect Biochem. Mol. Biol., 37, 911-922.
[Saska 2007] Saska, I.; Gillon, A.D.; Hatsugai, N.; Dietzgen, R.G.; Hara-Nishimura, I.; Anderson, M.A.; Craik, D.J. An asparaginyl endopeptidase mediates in vivo protein backbone cyclization (2007), J. Biol. Chem., 282, 29721-29728.
[Wu 2010] Wu, B.; Yin, J.; Texier, C.; Roussel, M.; Tan, K.S. Blastocystis legumain is localized on the cell surface, and specific inhibition of its activity implicates a pro-survival role for the enzyme (2010), J. Biol. Chem., 285, 1790-1798.
[Teng 2010] Teng, L.; Wada, H.; Zhang, S. Identification and functional characterization of legumain in amphioxus Branchiostoma belcheri (2010), Biosci. Rep., 30, 177-186.
[Pierre 2014] Pierre, O.; Hopkins, J.; Combier, M.; Baldacci, F.; Engler, G.; Brouquisse, R.; Herouart, D.; Boncompagni, E. Involvement of papain and legumain proteinase in the senescence process of Medicago truncatula nodules (2014), New Phytol., 202, 849-863.
[Christoff 2014] Christoff, A.P.; Turchetto-Zolet, A.C.; Margis, R. Uncovering legumain genes in rice (2014), Plant Sci., 215-216, 100-109.
[Hartmann 2018] Hartmann, D.; Sima, R.; Konvickova, J.; Perner, J.; Kopacek, P.; Sojka, D. Multiple legumain isoenzymes in ticks (2018), Int. J. Parasitol., 48, 167-178 .